UBL5: innate immunity interactions
Curated in InnateDB. Organism: Homo sapiens.

- BMI1 physically associates with UBL5 (physical association). coimmunoprecipitation, epithelial cell, prostate gland, PMID 24457600